EDAR: pathway-derived functional interactions
Reactome functional interaction network. Organism: Homo sapiens.

- EDAR is acted on by [expression control] CTCF.
- EDAR is functionally linked, without direction, to [same complex, shared input] EDA, EDARADD.